Organism: Xanthomonas oryzae pv. oryzae (strain MAFF 311018)

Sub-pathway: L-histidine from 5-phospho-alpha-D-ribose 1-diphosphate
Step 1 of 9: ATP phosphoribosyltransferase, gene hisG (XOO2118), UniProt Q2P3K4, EC 2.4.2.17
  1-(5-phospho-beta-D-ribosyl)-ATP + diphosphate = 5-phospho-alpha-D-ribose 1-diphosphate + ATP [RHEA:18473]
  Cofactors: Mg(2+)
  Regulation: Feedback inhibited by histidine.
  Location: Cytoplasm
  Function: Catalyzes the condensation of ATP and 5-phosphoribose 1-diphosphate to form N'-(5'-phosphoribosyl)-ATP (PR-ATP). Has a crucial role in the pathway because the rate of histidine biosynthesis seems to be controlled primarily by regulation of HisG enzymatic activity.
  Evidence for the pathway: by sequence model
Step 4 of 9: 1-(5-phosphoribosyl)-5-[(5-phosphoribosylamino)methylideneamino] imidazole-4-carboxamide isomerase, gene hisA (XOO2123), UniProt Q2P3J9, EC 5.3.1.16
  1-(5-phospho-beta-D-ribosyl)-5-[(5-phospho-beta-D-ribosylamino)methylideneamino]imidazole-4-carboxamide = 5-[(5-phospho-1-deoxy-D-ribulos-1-ylimino)methylamino]-1-(5-phospho-beta-D-ribosyl)imidazole-4-carboxamide [RHEA:15469]
  Location: Cytoplasm
  Evidence for the pathway: by sequence model
Step 5 of 9: Imidazole glycerol phosphate synthase subunit HisF, gene hisF (XOO2124), UniProt Q2P3J8, EC 4.3.2.10
  5-[(5-phospho-1-deoxy-D-ribulos-1-ylimino)methylamino]-1-(5-phospho-beta-D-ribosyl)imidazole-4-carboxamide + L-glutamine = D-erythro-1-(imidazol-4-yl)glycerol 3-phosphate + 5-amino-1-(5-phospho-beta-D-ribosyl)imidazole-4-carboxamide + L-glutamate + H(+) [RHEA:24793]
  Location: Cytoplasm
  Evidence for the pathway: by sequence model
Step 5 of 9: Imidazole glycerol phosphate synthase subunit HisH, gene hisH (XOO2122), UniProt Q2P3K0, EC 4.3.2.10, 3.5.1.2
  5-[(5-phospho-1-deoxy-D-ribulos-1-ylimino)methylamino]-1-(5-phospho-beta-D-ribosyl)imidazole-4-carboxamide + L-glutamine = D-erythro-1-(imidazol-4-yl)glycerol 3-phosphate + 5-amino-1-(5-phospho-beta-D-ribosyl)imidazole-4-carboxamide + L-glutamate + H(+) [RHEA:24793]
  L-glutamine + H2O = L-glutamate + NH4(+) [RHEA:15889]
  Location: Cytoplasm
  Evidence for the pathway: by sequence model
Step 6 of 9: Histidine biosynthesis bifunctional protein HisB, gene hisB (XOO2121), UniProt Q2P3K1, EC 3.1.3.15, 4.2.1.19
  D-erythro-1-(imidazol-4-yl)glycerol 3-phosphate = 3-(imidazol-4-yl)-2-oxopropyl phosphate + H2O [RHEA:11040]
  L-histidinol phosphate + H2O = L-histidinol + phosphate [RHEA:14465]
  Cofactors: Mg(2+)
  Location: Cytoplasm
  Evidence for the pathway: by sequence model
Step 7 of 9: Histidinol-phosphate aminotransferase, gene hisC (XOO2120), UniProt Q2P3K2, EC 2.6.1.9
  L-histidinol phosphate + 2-oxoglutarate = 3-(imidazol-4-yl)-2-oxopropyl phosphate + L-glutamate [RHEA:23744]
  Cofactors: pyridoxal 5'-phosphate
  Evidence for the pathway: by sequence model
Step 8 of 9: Histidine biosynthesis bifunctional protein HisB, gene hisB (XOO2121), UniProt Q2P3K1, EC 3.1.3.15, 4.2.1.19
  D-erythro-1-(imidazol-4-yl)glycerol 3-phosphate = 3-(imidazol-4-yl)-2-oxopropyl phosphate + H2O [RHEA:11040]
  L-histidinol phosphate + H2O = L-histidinol + phosphate [RHEA:14465]
  Cofactors: Mg(2+)
  Location: Cytoplasm
  Evidence for the pathway: by sequence model
Step 9 of 9: Histidinol dehydrogenase, gene hisD (XOO2119), UniProt Q2P3K3, EC 1.1.1.23
  L-histidinol + 2 NAD(+) + H2O = L-histidine + 2 NADH + 3 H(+) [RHEA:20641]
  Cofactors: Zn(2+)
  Evidence for the pathway: by sequence model

Pathway: L-histidine biosynthesis (amino-acid biosynthesis) in Xanthomonas oryzae pv. oryzae (strain MAFF 311018).
